Organism: Anaplasma phagocytophilum (strain HZ)

Sub-pathway: CoA from (R)-pantothenate
Step 1 of 5: Type III pantothenate kinase, gene coaX (APH_1014), UniProt Q2GJ76, EC 2.7.1.33
  (R)-pantothenate + ATP = (R)-4'-phosphopantothenate + ADP + H(+) [RHEA:16373]
  Cofactors: NH4(+), K(+)
  Location: Cytoplasm
  Evidence for the pathway: by sequence model

Pathway: coenzyme A biosynthesis (cofactor biosynthesis) in Anaplasma phagocytophilum (strain HZ).
